RbsR regulon
Bacillus pumilus SAFR-032, RegPrecise 3

Biological process: Ribose utilization
Effector: Ribose
Regulator family: LacI
Regulator locus tag: BPUM_3263
Regulog: RbsR - Bacillales
Regulator type: Transcription factor
Regulation mode: repressor
Size: 6 genes in 1 operons
Method: comparative genomics reconstruction; positions are relative to the first gene's start codon

Regulated operons:
Operon rbsR-rbsK-rbsD-rbsA-rbsC-rbsB
  Site: TTGTGTAAACGGTTACACAT at -40 (score 6.6)
  rbsR (BPUM_3263): Transcriptional repressor of ribose utilization, LacI family
  rbsK (BPUM_3264): Ribokinase (EC 2.7.1.15)
  rbsD (BPUM_3265): D-ribose pyranase (D-ribose mutarotase) (EC 5.5.1.n1)
  rbsA (BPUM_3266): Ribose ABC transport system, ATP-binding protein RbsA (TC 3.A.1.2.1)
  rbsC (BPUM_3267): Ribose ABC transport system, permease protein RbsC (TC 3.A.1.2.1)
  rbsB (BPUM_3268): Ribose ABC transport system, periplasmic ribose-binding protein RbsB (TC 3.A.1.2.1)
